MNXR163064: Transport of TrpGlyLeu, Extracellular

Reaction: PMF [side 1] + Tryptophanyl-Glycyl-Leucine [side 1] = PMF [side 2] + Tryptophanyl-Glycyl-Leucine [side 2]
Mass and charge balanced. Transport between compartments.
Compounds:
- PMF (MNXM01; mnx:PMF), H, charge 1, SMILES [H+]
- Tryptophanyl-Glycyl-Leucine (MNXM744934; biggM:trpglyleu), C19H26N4O4, charge 0, SMILES CC(C)C[C@@H](NC(=O)CNC(=O)[C@H](N)CC1=CNC2=C1C=CC=C2)C(=O)O

The same reaction in each source database:
- BiGG TRPGLYLEUt (Transport of TrpGlyLeu, Extracellular): H+ [cytosol] + Tryptophanyl-Glycyl-Leucine [cytosol] = H+ [extracellular] + Tryptophanyl-Glycyl-Leucine [extracellular]
- VMH TRPGLYLEUt: h [extracellular] + Tryptophanyl-Glycyl-Leucine [extracellular] => h [cytosol] + Tryptophanyl-Glycyl-Leucine [cytosol]
